Causal activity model. Organism: Mus musculus.

1. activity of Gba1 [mutant phenotype: PMID 17954912]
   is causally upstream of or within homeostasis of number of cells [mutant phenotype: PMID 17954912] (The cerebellum and nuclei of the pons and medulla also displayed a considerable reduction in the number of cells)
2. activity of Gba1 [mutant phenotype: PMID 17954912]
   is causally upstream of or within pyramidal neuron differentiation [mutant phenotype: PMID 17954912]
3. activity of Gba1 [mutant phenotype: PMID 17954912]
   is causally upstream of or within brain morphogenesis [mutant phenotype: PMID 17954912] (smaller brains than control animals)
4. activity of Gba1 [mutant phenotype: PMID 17954912]
   is causally upstream of or within motor behavior [mutant phenotype: PMID 17954912] (motor dysfunc- tion including abnormal gait, hyperextension of the neck, and seizures)
5. activity of Gba1 [mutant phenotype: PMID 17954912]
   is causally upstream of or within nervous system process [mutant phenotype: PMID 17954912]
6. activity of Gba1 [mutant phenotype: PMID 17954912]
   is causally upstream of or within glucosylceramide metabolic process [mutant phenotype: PMID 17954912] (in brain)
7. activity of Gba1 [mutant phenotype: PMID 17954912]
   is causally upstream of or within cerebellar Purkinje cell layer formation [mutant phenotype: PMID 17954912]
8. activity of Gba1 [mutant phenotype: PMID 17954912]
   is causally upstream of or within neuron apoptotic process [mutant phenotype: PMID 17954912]
9. activity of Gba1 [mutant phenotype: PMID 17954912]
   is causally upstream of or within lipid storage [mutant phenotype: PMID 17954912]
10. activity of Gba1 [mutant phenotype: PMID 17954912]
   is causally upstream of or within microglial cell proliferation [mutant phenotype: PMID 17954912]
11. activity of Gba1 [mutant phenotype: PMID 17954912]
   is causally upstream of or within microglia differentiation [mutant phenotype: PMID 17954912]
12. activity of Gba1 [mutant phenotype: PMID 17954912]
   is causally upstream of or within negative regulation of neuron apoptotic process [mutant phenotype: PMID 17954912]

Gene products: Gba1

Model: Mouse Gba PMID:17954912